MNXR148382: strictosidine beta-D-glucohydrolase

Reaction: D-glucose (MNXM1364061) + strictosidine aglycone (MNXM3362) = 3alpha(S)-strictosidine (MNXM728173) + H2O (WATER)
Mass and charge balanced.
Compounds:
- D-glucose (MNXM1364061; chebi:4167), C6H12O6, charge 0, SMILES OC[C@H]1OC(O)[C@H](O)[C@@H](O)[C@@H]1O
- strictosidine aglycone (MNXM3362; chebi:58012), C21H25N2O4, charge 1, SMILES C=C[C@H]1[C@H](O)OC=C(C(=O)OC)[C@H]1C[C@@H]1[NH2+]CCC2=C1NC1=C2C=CC=C1
- 3alpha(S)-strictosidine (MNXM728173; chebi:58193), C27H35N2O9, charge 1, SMILES C=C[C@H]1[C@H](O[C@@H]2O[C@H](CO)[C@@H](O)[C@H](O)[C@H]2O)OC=C(C(=O)OC)[C@H]1C[C@@H]1[NH2+]CCC2=C1NC1=CC=CC=C12
- H2O (WATER; mnx:WATER), H2O, charge 0, SMILES [H]O[H]
EC numbers: 3.2.1.105 (3alpha(S)-strictosidine beta-glucosidase)

The same reaction in each source database:
- KEGG R03820 (strictosidine beta-D-glucohydrolase): 3-alpha(S)-Strictosidine + H2O <=> Strictosidine aglycone + D-Glucose
- MetaCyc STRICTOSIDINE-BETA-GLUCOSIDASE-RXN: 3-alpha(S)-strictosidine + H2O => strictosidine aglycone + D-glucopyranose
- Rhea 12917: 3alpha(S)-strictosidine + H2O = strictosidine aglycone + D-glucose
- ModelSEED rxn02704 (Strictosidine beta-D-glucohydrolase; R03820): H2O + Strictosidine = D-Glucose + Strictosidine aglycone
